Organism: Homo sapiens

Regulation collected from pathway and interaction resources:
AR (Androgen receptor) regulates transcription of [this gene product] [HTRIdb; PMID 20610535]
E2F4 (Transcription factor E2F4) regulates transcription of [this gene product] [HTRIdb; PMID 17531812]
BC200 acts on [this gene product] [lncrnadb; PMID 9605471]
Binding partners, no direction known: SRP14 [BioGRID, DIP, HINT, HPRD, HuRI, IntAct, Lit-BM-17, SPIKE; PMID 11089964, 2153922, 25336584, 26585389, 33961781, 34020957, 35271311, 30021884, 32296183, 23221635]

Intercellular roles and location: intracellular

Target: SRP9
Identifier: P49458
Protein name: Signal recognition particle 9 kDa protein